MNXR193797: reaction in the MetaNetX namespace

Reaction: dTDP-beta-L-rhamnose + alpha-L-Rha-(1->3)-beta-L-Rha-(1->4)-alpha-D-GlcNAc-PP-Und = alpha-L-Rha-(1->2)-alpha-L-Rha-(1->3)-beta-L-Rha-(1->4)-alpha-D-GlcNAc-PP-Und + dTDP + H(+)
Mass and charge balanced.
Compounds:
- dTDP-beta-L-rhamnose (MNXM1106112; chebi:57510), C16H24N2O15P2, charge -2, SMILES CC1=CN([C@H]2C[C@H](O)[C@@H](COP(=O)([O-])OP(=O)([O-])O[C@H]3O[C@@H](C)[C@H](O)[C@@H](O)[C@H]3O)O2)C(=O)NC1=O
- alpha-L-Rha-(1->3)-beta-L-Rha-(1->4)-alpha-D-GlcNAc-PP-Und (MNXM1132841; metacycM:CPD-24289), C75H123NO20P2, charge -2, SMILES CC(=O)N[C@H]1[C@@H](OP(=O)([O-])OP(=O)([O-])OC/C=C(/C)CC/C=C(/C)CC/C=C(/C)CC/C=C(/C)CC/C=C(/C)CC/C=C(/C)CC/C=C(/C)CC/C=C(/C)CC/C=C(\C)CC/C=C(\C)CCC=C(C)C)O[C@H](CO)[C@@H](O[C@H]2O[C@@H](C)[C@H](O)[C@@H](O[C@@H]3O[C@@H](C)[C@H](O)[C@@H](O)[C@H]3O)[C@H]2O)[C@@H]1O
- alpha-L-Rha-(1->2)-alpha-L-Rha-(1->3)-beta-L-Rha-(1->4)-alpha-D-GlcNAc-PP-Und (MNXM1132842; metacycM:CPD-24290), C81H133NO24P2, charge -2, SMILES CC(=O)N[C@H]1[C@@H](OP(=O)([O-])OP(=O)([O-])OC/C=C(/C)CC/C=C(/C)CC/C=C(/C)CC/C=C(/C)CC/C=C(/C)CC/C=C(/C)CC/C=C(/C)CC/C=C(/C)CC/C=C(\C)CC/C=C(\C)CCC=C(C)C)O[C@H](CO)[C@@H](O[C@H]2O[C@@H](C)[C@H](O)[C@@H](O[C@@H]3O[C@@H](C)[C@H](O)[C@@H](O)[C@H]3O[C@@H]3O[C@@H](C)[C@H](O)[C@@H](O)[C@H]3O)[C@H]2O)[C@@H]1O
- dTDP (MNXM152; chebi:58369), C10H13N2O11P2, charge -3, SMILES CC1=CN([C@H]2C[C@H](O)[C@@H](COP(=O)([O-])OP(=O)([O-])[O-])O2)C(=O)NC1=O
- H(+) (MNXM1; mnx:PROTON), H, charge 1, SMILES [H+]
EC numbers: 2.4.1

The same reaction in each source database:
- MetaCyc RXN-22289: dTDP-beta-L-rhamnose + alpha-L-Rha-(1->3)-beta-L-Rha-(1->4)-alpha-D-GlcNAc-PP-Und => alpha-L-Rha-(1->2)-alpha-L-Rha-(1->3)-beta-L-Rha-(1->4)-alpha-D-GlcNAc-PP-Und + dTDP + H+
